Pathway figure: Deregulated MicroRNAs in Age-Related Macular Degeneration Pathology
Paper: The Role of Deregulated MicroRNAs in Age-Related Macular Degeneration Pathology. Hanan ElShelmani, et al. Transl Vis Sci Technol. 2021 Feb;10(2):12. PMC7881277, F1
Text mining of the figure suggests these Homo sapiens genes: KRAS, SPHK2, MT-CO2, CASP9, BAD

Caption: VEGF signaling pathway and the predicted gene targets of miR-410 (KRAS, NFATC2, ERK) and miR-19a (KRAS, MAPK1, PPP3CA, PIK3CA, NFATC2, SPHK2, PLA2G10, MAPK14, PIK3R3, RAF1) which are involved in the MAPK signaling pathway and arachidonic acid metabolism. Core image from KEGG.
